Automatic matches of the figure's words to Homo sapiens gene names (unchecked): MYC, HEY, CD44, MAML1, APC

Caption: Notch and Wnt pathway inhibition by natural products. ADAM/TACE, a disintegrin and metalloprotease/TNF-α converting enzyme; CBP, cyclic AMP response element-binding (CREB) protein; CSL, CBF/RBP-Jk., suppressor of Hairless, LAG-1; DAT, diallyl trisulfide; EGCG, epigallocatechin-3-gallate; HDAC, histone deacetylase; ITCs, isothiocyanates; LRP, lipoprotein receptor-related protein; NCID, Notch intracellular domain; TCF, T cell transcription factor.
Paper: Chemoprevention in gastrointestinal physiology and disease. Targeting the progression of cancer with natural products: a focus on gastrointestinal cancer. Roxane Khoogar, et al. Am J Physiol Gastrointest Liver Physiol. 2016 May 1;310(9):G629-G644. PMC4867331, F3
Pathway figure: Notch and Wnt pathway inhibition by natural products
